Curated chemical-gene interactions, Comparative Toxicogenomics Database
Organism: Homo sapiens

Interactions in context:
- [cobalt ferrite co-treated with the compound] results in increased lipidation of MAP1LC3B protein (PMID 31927068)

Effects on cell and tissue processes:
- [cobalt ferrite co-treated with the compound] results in increased negative regulation of cell population proliferation, in Neural Stem Cells, Cell Line, Tumor (PMID 31927068)
- [cobalt ferrite co-treated with the compound] results in increased positive regulation of autophagosome assembly, in Neural Stem Cells, Cell Line, Tumor (PMID 31927068)

Compound: Acrylates (MeSH D000179)
